Transcriptional regulation of human small nuclear RNA genes
Transcriptional regulation of human small nuclear RNA genes. Gauri W. Jawdekar, et al. Biochim Biophys Acta. ;1779(5):295-305. PMC2684849, Figure 3

RNA polymerase III transcription is elevated during late G1, S, and G2 phases and becomes repressed during M and early G1 phases. A role for the protein kinase CK2 in M phase repression and S phase activation is indicated whereas RB is proposed to act predominately during early G1 phase. Other RB family members, including p107 and p130, may influence snRNA gene transcription during the cell cycle whereas MAF1, a downstream effector of the mTOR pathway, can also repress snRNA gene transcription in response to cell stress and changes in nutrient levels (not shown).

Text mining of the figure suggests these Homo sapiens genes: BDP1, BRF2, TBP, DSE, TXN
